Pathway figure: Proposed biosynthetic pathway of FR900098 based on gene homologies and in vitro biochemistry
Paper: Biosynthesis of Phosphonic and Phosphinic Acid Natural Products. William W. Metcalf, et al. Annu Rev Biochem. ;78:65-94. PMC2729427, F8
